Protein: Ywhaz (tyrosine 3-monooxygenase/tryptophan 5-monooxygenase activation protein, zeta polypeptide)
Species: Mus musculus
Database: PhosphoSitePlus regulatory sites
Protein type: Adaptor/scaffold; Motility/polarity/chemotaxis
UniProt: P63101

Modified sites with a known effect (2):
- S58 phosphorylation: VVGARRSsWRVVSSI | domain 14-3-3 | function: molecular association, regulation; intracellular localization | process: apoptosis, induced | protein binding: 14-3-3 zeta (disrupted) | PMID 12865427; 20813501; 21189996
- Y179 phosphorylation: LNFSVFYyEILNSPE | domain 14-3-3 | function: molecular association, regulation; phosphorylation | protein binding: SHC1 (induced) | note: important for the phosphorylation of Akt and cytokine-mediated cell survival | PMID 19218246
